EC 2.4.2.41: xylogalacturonan beta-1,3-xylosyltransferase

Reaction catalysed:
- Transfers a xylosyl residue from UDP-D-xylose to a D-galactose residue in xylogalacturonan, forming a beta-1,3-D-xylosyl-D-galactose linkage
Other names: XGA xylosyltransferase; xylogalacturonan xylosyltransferase
Comments:
- Involved in plant cell wall synthesis.
- The enzyme from Arabidopsis thaliana could transfer D-xylose from UDP-D-xylose onto oligogalacturonide acceptors.
- The enzyme did not show significant activity with UDP-glucose, UDP-galactose, or UDP-N-acetyl-D-glucosamine as sugar donors.
Class: Transferases (EC 2.-.-.-) > Glycosyltransferases (EC 2.4.-.-) > Pentosyltransferases (EC 2.4.2.-)

Swiss-Prot proteins (1 in 1 organisms):
- Arabidopsis thaliana (Mouse-ear cress): XGD1 (Q94AA9)
